INTS6: innate immunity interactions
Curated in InnateDB. Organism: Homo sapiens.

BMI1 interacts with INTS6 (physical association). coimmunoprecipitation, epithelial cell, prostate gland, PMID 24457600; affinity chromatography technology, PMID 24457600